L-lysine biosynthesis via DAP pathway in Serratia marcescens

Class: Amino-acid biosynthesis

Sub-pathway: (S)-tetrahydrodipicolinate from L-aspartate
Step 1 of 4: Bifunctional aspartokinase/homoserine dehydrogenase 1, gene thrA, UniProt P27725, EC 2.7.2.4, 1.1.1.3
  L-aspartate 4-semialdehyde + NADPH + H(+) => L-homoserine + NADP(+) [RHEA:15761]
  L-aspartate 4-semialdehyde + NADH + H(+) => L-homoserine + NAD(+) [RHEA:15757]
  L-aspartate + ATP => 4-phospho-L-aspartate + ADP [RHEA:23776]
  Cofactors: a metal cation
  Regulation: The enzyme activities are regulated allosterically by L-threonine.
  Evidence for the pathway: by similarity
